(Gal)2 (GalNAc)1 (GlcNAc)1 (LFuc)1 (Neu5Ac)1 (S)1
KEGG glycan G05108

Properties:
- Mass: 1266.2
- Composition: (Gal)2 (GalNAc)1 (GlcNAc)1 (LFuc)1 (Neu5Ac)1 (S)1

Classification:
- Glycan epitopes [br08111.html]

Cross-references:
- CCSD
- GlyTouCan: G68956JQ
- JCGGDB: JCGG-STR011425
